Byakangelicol suppresses TiPs-stimulated osteoclastogenesis and bone destruction via COX-2/NFKB signaling pathway
Byakangelicol suppresses TiPs-stimulated osteoclastogenesis and bone destruction via COX-2/NF-κB signaling pathway. Zhidong Wang, et al. Regen Biomater. 2024;11:rbad092. PMC10758544, F9

Figure

Automatic matches of the figure's words to Homo sapiens gene names (unchecked): CTSK, NFATC1, MMP9
